Curated chemical-gene interactions, Comparative Toxicogenomics Database
Organism: Carassius auratus

The compound results in decreased expression of mRNA:
- GPX1 (PMID 17369103)

Interactions in context:
- the compound promotes the reaction [3,4,3',4'-tetrachlorobiphenyl results in increased expression of CYP1A protein] (PMID 24487124)

Compound: Cadmium Chloride (MeSH D019256)
